Organism: Homo sapiens
Source: CORUM
Cell line: K562 cells
Purification: anti tag coimmunoprecipitation
Reference: PMID 22912744

Subunits (7):
- ELOC (elongin C): Elongin-C
- OSGEP (O-sialoglycoprotein endopeptidase): tRNA N6-adenosine threonylcarbamoyltransferase
- PRAME (PRAME nuclear receptor transcriptional regulator): Melanoma antigen preferentially expressed in tumors
- LAGE3 (L antigen family member 3): EKC/KEOPS complex subunit LAGE3
- CUL2 (cullin 2): Cullin-2
- ELOB (elongin B): Elongin-B
- RBX1 (ring-box 1): E3 ubiquitin-protein ligase RBX1

Complex: PRAME complex
